Carbonic anhydrase 3 (gene CA3, UniProt P07451, HMDBP02573, locus 8q21.2); also called CA-III, Carbonate dehydratase III, Carbonic anhydrase III

Organism: Homo sapiens
EC: 4.2.1.1
Location: Cytoplasm
General function: Involved in carbonate dehydratase activity
Specific function: Reversible hydration of carbon dioxide.
Domains: Carb_anhydrase (PF00194)

Reactions
Hydrogen carbonate = CO(2)+ Water = CO(2) (experimental data)
reaction R00132 (experimental data)

Associated metabolites
Zinc; Carbon dioxide; Water; Hydrogen carbonate; Acetazolamide (PMID 20605094); Zonisamide (PMID 19703035, 18537527, 18782051, 18162396, 17762320, 17582922)

Gene Ontology
Biological process: small molecule metabolic process; response to oxidative stress; one-carbon metabolic process; bicarbonate transport
Cellular component: cytosol
Component: cytoplasm; intracellular part; cell part
Function: carbonate dehydratase activity; hydro-lyase activity; cation binding; ion binding; metal ion binding; binding; catalytic activity; transition metal ion binding; zinc ion binding; carbon-oxygen lyase activity; lyase activity
Molecular function: zinc ion binding; nickel cation binding; carbonate dehydratase activity
Process: one-carbon metabolic process; metabolic process; cellular metabolic process

References
PMID 14702039, PMID 15489334, PMID 19186056, PMID 19206230, PMID 18618712, PMID 3086182, PMID 3099285, PMID 2824285, PMID 9651514, PMID 16042381, PMID 17427958